Cell Junctions;Nucleoplasm
Organism: Homo sapiens
Source: HPA subcellular, additional location

Members (8):
1. ANKRA2, EPB41L2, GALNT12, IP6K2, PSEN1, RRP7A, SMAGP, TMEM183A